Relations of Homo sapiens TIAM1 in Comparative Toxicogenomics Database, through Pathway Commons
Pathway Commons computed the links between genes from records about chemicals. Many just mean that two genes share a chemical or a treatment in the cited papers.

TIAM1 has its expression controlled by EGF [PMID 24758408].
TIAM1 has its state changed by AQP7 [PMID 11972053, 32406909]; AQP9 [PMID 11972053, 19341753, 32406909]; AS3MT [PMID 28537708, 32406909]; CTSL [PMID 23968587, 32406909]; GSTO1 [PMID 16930657, 32406909]; PNP [PMID 12928150, 19248796, 32406909]; SLCO1B1 [PMID 16479312, 32406909].
TIAM1 is affected by (-)-demecolcine [PMID 23649840]; (-)-epigallocatechin 3-gallate [PMID 22079256]; 17beta-estradiol [PMID 19619570, 21185374, 24758408, 31614463]; 2,3,7,8-tetrachlorodibenzodioxine [PMID 19619570, 19933214, 23152189]; Aflatoxin B2 alpha [PMID 30157460]; Arsenic [PMID 32525701]; CGP 52608 [PMID 28238834]; FR900359 [PMID 37730182]; Glyphosate [PMID 31295307]; Lactic Acid [PMID 30851411]; N-methyl-N'-nitro-N-nitrosoguanidine [PMID 12634122]; acrolein [PMID 32699268]; aflatoxin B1 [PMID 27153756]; aldehyde [PMID 25014914]; alpha-pinene [PMID 32699268]; aristolochic acid A [PMID 33212167]; arsenite(3-) [PMID 32406909]; atrazine [PMID 18585445]; benzo[a]pyrene [PMID 20064835, 27901495, 32417428, 34015484, 35870112]; benzo[a]pyrene diol epoxide I [PMID 20382639]; benzo[e]pyrene [PMID 30157460]; benzoates [PMID 29472718]; bisphenol A [PMID 22576693, 31601247]; butanal [PMID 26079696]; caffeine [PMID 35688186].
TIAM1 is affected by calcitriol [PMID 26485663]; doxorubicin [PMID 29803840]; entinostat [PMID 27188386]; methapyrilene [PMID 30157460]; nickel sulfate [PMID 16780908]; ozone [PMID 32699268]; paracetamol [PMID 25458485]; pentanal [PMID 26079696]; potassium chromate [PMID 22079256]; propanal [PMID 26079696]; temozolomide [PMID 31758290]; trichostatin A [PMID 24935251]; valproic acid [PMID 23179753, 24935251, 25979313, 27188386, 29154799]; volatile organic compound [PMID 32699268].
TIAM1 is in a complex with G3BP1; RORA.